Reaction: ATP + D-Tagatose 6-phosphate <-> ADP + D-Tagatose 1,6-bisphosphate (SABIO-RK)

Lactococcus lactis subsp. lactis: 6-phosphofructokinase (EC 2.7.1.11), pfkA (P0DOB6). Source: Plasmid linkage of the D-tagatose 6-phosphate pathway in Streptococcus lactis: effect on lactose and galactose metabolism (PMID 6294064).
  - D-Tagatose 6-phosphate + ATP => D-Tagatose 1,6-bisphosphate + ADP; S_half(D-Tagatose 6-phosphate) 0.00285 M, concentration(D-Tagatose 6-phosphate) 0.01 M, concentration(ATP) 0.002 M
  - ATP + D-Tagatose 6-phosphate => ADP + D-Tagatose 1,6-bisphosphate; pH 7.8, 25 °C; concentration(D-Tagatose 6-phosphate) 0.0001 to 0.001 M, Km(D-Tagatose 6-phosphate) 7e-05 M
  - ATP + D-Tagatose 6-phosphate => D-Tagatose 1,6-bisphosphate + ADP; pH 7.8, 25 °C; Km(D-Tagatose 6-phosphate) 0.01 M, concentration(D-Tagatose 6-phosphate) 0.001 to 0.005 M
  - D-Tagatose 6-phosphate + ATP => ADP + D-Tagatose 1,6-bisphosphate; rate law Hill Cooperativity; pH 7.8, 25 °C; Hill coefficient(D-Tagatose 6-phosphate) 1.8, concentration(D-Tagatose 6-phosphate) 0.01 M, S_half(D-Tagatose 6-phosphate) 0.0064 M
Lactococcus lactis subsp. lactis: tagatose-6-phosphate kinase (EC 2.7.1.144). Source: Plasmid linkage of the D-tagatose 6-phosphate pathway in Streptococcus lactis: effect on lactose and galactose metabolism (PMID 6294064).
  - ATP + D-Tagatose 6-phosphate => D-Tagatose 1,6-bisphosphate + ADP; pH 7.8, 25 °C; concentration(D-Tagatose 6-phosphate) 0.002 M, concentration(ATP) 0.002 M, Km(D-Tagatose 6-phosphate) 0.00016 M, specific enz. activity 1.383e-05 mol s^-1 g^-1
  - ATP + D-Tagatose 6-phosphate => D-Tagatose 1,6-bisphosphate + ADP
  - D-Tagatose 6-phosphate + ATP => ADP + D-Tagatose 1,6-bisphosphate
  - D-Tagatose 6-phosphate + ATP => D-Tagatose 1,6-bisphosphate + ADP
Oryctolagus cuniculus: 6-phosphofructokinase (EC 2.7.1.11), PFKM (P00511). Source: The fructose 6-phosphate site of phosphofructokinase. Epimeric specificity (PMID 131802).
  - ATP + D-Tagatose 6-phosphate => D-Tagatose 1,6-bisphosphate + ADP; tissue muscle; pH 7.8, 28 °C; concentration(ATP) 0.001 M, Vmax 0.002392 mol s^-1 g^-1, Km(D-Tagatose 6-phosphate) 5.4e-05 ± 9e-06 M